TNFAIP3: innate immunity interactions
Curated in InnateDB. Organism: Homo sapiens.

CCDC50 physically interacts with TNFAIP3 (physical interaction). two hybrid, PMID 18029035; anti tag coimmunoprecipitation, embryonic kidney cell line, PMID 18029035; coimmunoprecipitation, T cell, T-lymphocyte cell line, PMID 18029035
Cleavage reaction involving MALT1 and TNFAIP3 (cleavage; MALT1 as enzyme, TNFAIP3 as enzyme target). protease assay, PMID 18223652
Complex of 3 interactors (physical association). anti tag coimmunoprecipitation, kidney cell line, PMID 18239685
DDX58 physically interacts with TNFAIP3 (physical interaction). anti tag coimmunoprecipitation, kidney cell line, PMID 16306043
Deubiquitination reaction involving RIPK1 and TNFAIP3 (deubiquitination; TNFAIP3 as enzyme, RIPK1 as enzyme target). enzymatic study, embryonic kidney cell line, PMID 15258597
Deubiquitination reaction involving TNFAIP3 and Ikbkg (deubiquitination; TNFAIP3 as enzyme, Ikbkg as enzyme target). enzymatic study, embryonic kidney cell line, PMID 16684768
IKBKE physically interacts with TNFAIP3 (physical interaction; IKBKE as enzyme, IKBKE as enzyme). anti tag coimmunoprecipitation, kidney cell line, PMID 15661910
IRF7 interacts with TNFAIP3 (physical association). coimmunoprecipitation, B cell, Burkitt lymphoma cell line, PMID 20392859; anti tag coimmunoprecipitation, B cell, Burkitt lymphoma cell line, PMID 20392859; affinity chromatography technology, PMID 20392859
KCNIP3 interacts with TNFAIP3 (physical association). chromatin immunoprecipitation assay, endothelial cell, vascular endothelial cell, PMID 24487321
MALT1 physically interacts with TNFAIP3 (physical interaction). coimmunoprecipitation, T cell, T-lymphocyte cell line, PMID 18223652
Phosphorylation of TNFAIP3 by IKBKB (phosphorylation; IKBKB as enzyme, TNFAIP3 as enzyme target). in-gel kinase assay, embryonic kidney cell line, PMID 17709380
RELA physically interacts with TNFAIP3 (physical interaction). chromatin immunoprecipitation assays, kidney cell line, PMID 16931600; electrophoretic mobility supershift assay, epithelial cell, osteosarcoma cell line, PMID 12080044; electrophoretic mobility supershift assay, embryonic kidney cell line, PMID 17962196
RELA physically interacts with TNFAIP3 (physical interaction; TNFAIP3 dna). chromatin immunoprecipitation assays, kidney cell line, PMID 16931600; electrophoretic mobility supershift assay, epithelial cell, osteosarcoma cell line, PMID 12080044; electrophoretic mobility supershift assay, embryonic kidney cell line, PMID 17962196
RIPK1 interacts with TNFAIP3 (physical association). coimmunoprecipitation, kidney cell line, PMID 18246070; affinity chromatography technology, PMID 15258597; affinity chromatography technology, PMID 19131965; affinity chromatography technology, PMID 18246070; anti bait coimmunoprecipitation, mononuclear cell, peripheral blood, PMID 26642243
RIPK1 physically interacts with TNFAIP3 (physical interaction). anti tag coimmunoprecipitation, embryonic kidney cell line, PMID 15258597; anti tag coimmunoprecipitation, kidney cell line, PMID 17703191; enzymatic study, PMID 15258597; enzymatic study, PMID 22585859; unspecified method, PMID 15258597
SUPT5H physically interacts with TNFAIP3 (physical interaction). chromatin immunoprecipitation assays, T cell, T-lymphocyte cell line, PMID 17962196
TAX1BP1 interacts with TNFAIP3 (physical association). anti tag coimmunoprecipitation, kidney cell line, PMID 18239685; anti tag coimmunoprecipitation, kidney cell line, PMID 18246070; affinity chromatography technology, PMID 10435631; coimmunoprecipitation, PMID 11389905; affinity chromatography technology, PMID 11389905; affinity chromatography technology, PMID 23018911
TBK1 physically interacts with TNFAIP3 (physical interaction; TBK1 as enzyme). anti tag coimmunoprecipitation, kidney cell line, PMID 15661910
TICAM1 physically interacts with TNFAIP3 (physical interaction). coimmunoprecipitation, kidney cell line, PMID 15474016
TNFAIP3 interacts with IRAK1 (physical association). anti bait coimmunoprecipitation, monocyte, peripheral blood, PMID 21220427; affinity chromatography technology, PMID 21220427
TNFAIP3 interacts with TNFAIP3 (ubiquitination; TNFAIP3 as enzyme, TNFAIP3 as enzyme target). enzymatic study, PMID 15258597
TNFAIP3 interacts with TNFRSF1A (physical association). affinity chromatography technology, PMID 20448643; anti bait coimmunoprecipitation, mononuclear cell, peripheral blood, PMID 26642243
TNFAIP3 interacts with TRAF2 (physical association). affinity chromatography technology, PMID 8692885; affinity chromatography technology, PMID 10544141; affinity chromatography technology, PMID 24008839; anti bait coimmunoprecipitation, mononuclear cell, peripheral blood, PMID 26642243
TNFAIP3 interacts with TRAF6 (physical association). anti tag coimmunoprecipitation, kidney cell line, PMID 17703191; anti tag coimmunoprecipitation, kidney cell line, PMID 18239685; affinity chromatography technology, PMID 9928991; affinity chromatography technology, PMID 11463333; affinity chromatography technology, PMID 18164316; affinity chromatography technology, PMID 21220427; affinity chromatography technology, PMID 23018911
TNFAIP3 interacts with Ywhah (physical association). two hybrid, PMID 9299557; anti tag coimmunoprecipitation, embryonic kidney cell line, PMID 9299557
TNFAIP3 interacts with Ywhaz (physical association). two hybrid, PMID 9299557
TNFAIP3 physically associates with TNFAIP3 (physical association). two hybrid, PMID 8797804
TNFAIP3 physically interacts with CHUK (physical interaction). anti tag coimmunoprecipitation, cervical cancer cell line, PMID 11594795
TNFAIP3 physically interacts with Ikbkg (physical interaction). anti tag coimmunoprecipitation, embryonic kidney cell line, PMID 16684768
TNFAIP3 physically interacts with TNFAIP3 (physical interaction). anti tag coimmunoprecipitation, embryonic kidney cell line, PMID 11389905
TNFAIP3 physically interacts with USF1 (physical interaction). electrophoretic mobility supershift assay, embryonic kidney cell line, PMID 17962196; chromatin immunoprecipitation assays, T cell, T-lymphocyte cell line, PMID 17962196
TNIP1 physically interacts with TNFAIP3 (physical interaction). two hybrid, PMID 18029035; anti tag coimmunoprecipitation, embryonic kidney cell line, PMID 16684768; two hybrid, PMID 10385526; two hybrid, PMID 21988832; two hybrid, PMID 25165885
TNIP2 physically interacts with TNFAIP3 (physical interaction). two hybrid, PMID 18029035; anti tag coimmunoprecipitation, embryonic kidney cell line, PMID 18029035
TRAF6 physically interacts with TNFAIP3 (physical interaction). anti tag coimmunoprecipitation, kidney cell line, PMID 9928991; enzymatic study, PMID 20622874; two hybrid, PMID 23105109
TRIM23 interacts with TNFAIP3 (physical association). two hybrid, PMID 25416956
UBC physically interacts with TNFAIP3 (physical interaction). protein array, PMID 19285159; pull down, PMID 19285159; pull down, PMID 23032186; pull down, PMID 23032187; enzymatic study, PMID 20622874; enzymatic study, PMID 23827681
USF1 interacts with TNFAIP3 (physical association). chromatin immunoprecipitation assay, endothelial cell, vascular endothelial cell, PMID 24487321
Ubiquitination reaction involving RIPK1 and TNFAIP3 (ubiquitination; TNFAIP3 as enzyme, RIPK1 as enzyme target). enzymatic study, embryonic kidney cell line, PMID 15258597
YWHAB physically interacts with TNFAIP3 (physical interaction). two hybrid, PMID 18029035; two hybrid, PMID 8702721; pull down, PMID 8702721